Organism: Homo sapiens

Ligands in cell-cell communication lists:
1. IGF1 (Insulin-like growth factor 1): listed by CellChatDB (via LIANA), CellChatDB v2, CellPhoneDB (via LIANA), Cellinker (via LIANA), LIANA consensus; IGF signalling; secreted signaling; PMID 28190785, 28873464
2. LAMB1 (Laminin subunit beta-1): listed by CellChatDB (via LIANA), CellChatDB v2, Cellinker (via LIANA), LIANA consensus, OmniPath ligrecextra; LAMININ signalling; ecm-receptor; KEGG: hsa04512; PMID 10842354
3. LAMC2 (Laminin subunit gamma-2): listed by CellChatDB (via LIANA), CellChatDB v2, Cellinker (via LIANA), LIANA consensus, OmniPath ligrecextra; LAMININ signalling; ecm-receptor; KEGG: hsa04512; PMID 10842354
4. IGF2 (Insulin-like growth factor 2): listed by CellChatDB (via LIANA), CellChatDB v2, Cellinker (via LIANA), LIANA consensus; IGF signalling; secreted signaling; PMID 28190785, 28873464
5. LAMA1 (Laminin subunit alpha-1): listed by CellChatDB (via LIANA), CellChatDB v2, LIANA consensus, OmniPath ligrecextra; LAMININ signalling; ecm-receptor; KEGG: hsa04512
6. LAMA2 (Laminin subunit alpha-2): listed by CellChatDB (via LIANA), CellChatDB v2, LIANA consensus, OmniPath ligrecextra; LAMININ signalling; ecm-receptor; KEGG: hsa04512
7. LAMA3 (Laminin subunit alpha-3): listed by CellChatDB (via LIANA), CellChatDB v2, LIANA consensus, OmniPath ligrecextra; LAMININ signalling; ecm-receptor; KEGG: hsa04512
8. LAMA4 (Laminin subunit alpha-4): listed by CellChatDB (via LIANA), CellChatDB v2, LIANA consensus, OmniPath ligrecextra; LAMININ signalling; ecm-receptor; KEGG: hsa04512
9. LAMA5 (Laminin subunit alpha-5): listed by CellChatDB (via LIANA), CellChatDB v2, LIANA consensus, OmniPath ligrecextra; LAMININ signalling; ecm-receptor; KEGG: hsa04512
10. LAMB2 (Laminin subunit beta-2): listed by CellChatDB (via LIANA), CellChatDB v2, LIANA consensus, OmniPath ligrecextra; LAMININ signalling; ecm-receptor; KEGG: hsa04512
11. LAMB3 (Laminin subunit beta-3): listed by CellChatDB (via LIANA), CellChatDB v2, LIANA consensus, OmniPath ligrecextra; LAMININ signalling; ecm-receptor; KEGG: hsa04512
12. LAMC1 (Laminin subunit gamma-1): listed by CellChatDB (via LIANA), CellChatDB v2, LIANA consensus, OmniPath ligrecextra; LAMININ signalling; ecm-receptor; KEGG: hsa04512
13. LAMC3 (Laminin subunit gamma-3): listed by CellChatDB (via LIANA), CellChatDB v2, LIANA consensus, OmniPath ligrecextra; LAMININ signalling; ecm-receptor; KEGG: hsa04512
14. NRG1 (Pro-neuregulin-1, membrane-bound isoform): listed by CellChatDB v2; NRG signalling; secreted signaling; PMID 20682778

Receptor: ITGA6+ITGB4